MNXR132789: reaction in the MetaNetX namespace

Reaction: picolinate (MNXM12691) + H2O2 (MNXM732620) = O2 (MNXM735438) + Delta(1)-piperideine-2-carboxylate (MNXM911)
Not balanced or not checked.
Compounds:
- picolinate (MNXM12691; chebi:38184), C6H4NO2, charge -1, SMILES O=C([O-])C1=CC=CC=N1
- H2O2 (MNXM732620; chebi:16240), H2O2, charge 0, SMILES [H]OO[H]
- O2 (MNXM735438; chebi:15379), O2, charge 0, SMILES O=O
- Delta(1)-piperideine-2-carboxylate (MNXM911; chebi:77631), C6H9NO2, charge 0, SMILES O=C([O-])C1=[NH+]CCCC1
EC numbers: 1.5.3

The same reaction in each source database:
- SABIO-RK 6550: O2 + delta1-Piperideine-2-carboxylate = H2O2 + Picolinic acid
